4 reactions in ModelSEED biochemistry, ordered through shared intermediates.

1. rxn04136 | geranyldiphosphate diphosphate lyase [(+)-(R)-limonene-forming] | Geranyldiphosphate => PPi + (+)-Limonene | EC 4.2.3.20
2. rxn04135 | (R)-limonene,NADPH: oxygen oxidoreductase (6-hydroxylating) | NADPH + O2 + H+ + (+)-Limonene => H2O + NADP + (+)-trans-Carveol | EC 1.14.13.80, 1.14.14.53
3. rxn04134 | (+)-trans-carveol: NAD+ oxidoreductase | NAD + (+)-trans-Carveol <=> NADH + H+ + Carvol | EC 1.1.1.275; dG'0 2.2 +/- 0.4 kcal/mol (eQuilibrator)
4. rxn39608 | (+)-trans-carveol: NAD+ oxidoreductase | NAD + (+)-trans-Carveol <=> NADH + H+ + (+)-(S)-Carvone | EC 1.1.1.275; dG'0 2.2 +/- 0.4 kcal/mol (eQuilibrator)

These steps belong to the MetaCyc pathway (4S)-carvone biosynthesis.
Classes: Monoterpenoid Biosynthesis; Terpenoid Biosynthesis; Secondary Metabolite Biosynthesis